7-O-Acetylsalutaridinol
KEGG compound C05322
Also called: Salutaridinol acetate; Salutaridinol 7-O-acetate

## Properties
- Formula: C21H25NO5
- Exact mass: 371.1733
- Mol weight: 371.43

## Reactions
- Acetyl-CoA + Salutaridinol <=> CoA + 7-O-Acetylsalutaridinol (R04723, EC 2.3.1.150)
- 7-O-Acetylsalutaridinol <=> Thebaine + Acetate (R04769, EC 4.2.99.24)

## Pathways
- Isoquinoline alkaloid biosynthesis (map00950)
- Metabolic pathways (map01100)
- Biosynthesis of secondary metabolites (map01110)

## Modules
- Morphine biosynthesis, (S)-reticuline => morphine (M00944)

## Classification
- Phytochemical compounds > Alkaloids > Alkaloids derived from tyrosine > Isoquinoline alkaloids

## Cross-references
- PubChem: 7704
- ChEBI: 16184
- J-GLOBAL: J727.867E
